Hypothesis that links sildenafil to TRPC6
Sildenafil Prevents Podocyte Injury via PPAR-γ–Mediated TRPC6 Inhibition. Ramon Sonneveld, et al. J Am Soc Nephrol. 2017 May;28(5):1491-1505. PMC5407711, Figure 1

Hypothesis that links sildenafil to TRPC6. Sildenafil inhibits PDE5A, thereby indirectly increasing cellular cGMP levels. cGMP signaling activates PKG-1 and subsequently PPAR-γ, which inhibits TRPC6 transcription and expression. This leads to reduced TRPC6 channel expression at the membrane of the podocyte, thereby reducing TRPC6–mediated Ca2+ influx and eventually, podocyte injury in the context of glomerular disease. We propose that this pathway can be modulated by blocking PKG-1 with KT5823, activating PPAR-γ with pioglitazone or rosiglitazone, or inhibiting PPAR-γ with GW9662.

Automatic matches of the figure's words to Homo sapiens gene names (unchecked): NT5C2, PDE5A, TRPC6
